Relations of Homo sapiens STIMATE-MUSTN1 in Comparative Toxicogenomics Database, through Pathway Commons

STIMATE-MUSTN1 is affected by cisplatin [PMID 27392435]; methylmercury chloride [PMID 26272509, 28001369]; panobinostat [PMID 26272509]; trichostatin A [PMID 26272509]; valproic acid [PMID 26272509, 28001369]; vorinostat [PMID 26272509].